Octadecenoyl-ACP (cpd11825) in ModelSEED biochemistry

formula C29H53N2O8PRS, charge -1, mass 621.0; SMILES *SC(=O)CCCCCCC/C=C\CCCCCCCC

Synonyms: Octadecenoyl-ACP (n-C18:1ACP); Octadecenoyl-[acp]; Octadecenoyl-[acyl-carrier protein]; Oleoyl-[acyl-carrier protein]; cis-octadec-11-enoyl-[acyl-carrier protein] (n-C18:1); cis-octadec-11-enoyl-acyl-carrierprotein--n-C18-1

KEGG C01203; BiGG octeACP

Formed in:
- O2 + AH2 + Stearoyl-[acyl-carrier protein] <=> 2 H2O + 3 H+ + A + Octadecenoyl-ACP (rxn06369, EC 1.14.19.2)
- ATP + ACP + octadecenoate <=> PPi + AMP + H+ + Octadecenoyl-ACP (rxn08018, EC 6.2.1.20)
- NADH + H+ + trans-3-cis-11-vacceoyl-[acyl-carrier protein] <=> NAD + Octadecenoyl-ACP (rxn08398, EC 1.3.1.9)
- NADPH + H+ + trans-3-cis-11-vacceoyl-[acyl-carrier protein] <=> NADP + Octadecenoyl-ACP (rxn08399, EC 1.3.1.10)
- 3 NADPH + O2 + 3 H+ + Malonyl-acyl-carrierprotein- + Palmitoyl-ACP <=> 3 H2O + 3 NADP + CO2 + ACP + Octadecenoyl-ACP (rxn09426)
- Octadecenoyl-ACP [outside] <=> Octadecenoyl-ACP [inside] (rxn09757)
- 15 NADPH + 14 H+ + Acetoacetyl-ACP + 7 Malonyl-acyl-carrierprotein- <=> 8 H2O + 15 NADP + 7 CO2 + 7 ACP + Octadecenoyl-ACP (rxn10101)
- 15 NADPH + 15 H+ + 8 Malonyl-acyl-carrierprotein- + Acyl-[acyl-carrier protein] <=> 8 H2O + 15 NADP + 8 CO2 + 8 ACP + Octadecenoyl-ACP (rxn11310)
Consumed in:
- H2O + Octadecenoyl-ACP <=> Oleate + ACP (rxn06251, EC 3.1.2.14)
- H+ + Octadecenoyl-ACP + 1-octadec-11-enoyl-sn-glycerol 3-phosphate <=> ACP + 1,2-dioctadec-11-enoyl-sn-glycerol 3-phosphate (rxn08089, EC 2.3.1.51)
- 2 H+ + Glycerol-3-phosphate + Octadecenoyl-ACP <=> ACP + 1-octadec-11-enoyl-sn-glycerol 3-phosphate (rxn08552, EC 2.3.1.15)
- H2O + Octadecenoyl-ACP <=> ACP + octadecenoate (rxn09455)
- Glycerol-3-phosphate + 0.04 Myristoyl-ACP + Octadecenoyl-ACP + 0.14 Hexadecenoyl-ACP + 0.72 Palmitoyl-ACP + 0.1 Tetradecenoyl-ACP <=> 1,2-diacyl-sn-glycerol 3-phosphate + 2 ACP (rxn10109)
- S-Adenosyl-L-methionine + Octadecenoyl-ACP <=> S-Adenosyl-homocysteine + H+ + 19carboncyclopropane-ACP (rxn10925)
- Octadecenoyl-ACP <=> 11,12-methylene-octadecanoyl-[acyl-carrier protein] (rxn11311)
- Glycerol-3-phosphate + 0.0913 Myristoyl-ACP + 0.2941 hexadecanoyl-acp + 0.4359 Octadecenoyl-ACP + 0.0116 Stearoyl-[acyl-carrier protein] + 0.0061 tetradecenoyl-[acyl-carrier protein] + 0.027 hexadecenoyl-[acyl-carrier protein] + 0.1341 11,12-methylene-octadecanoyl-[acyl-carrier protein] <=> ACP + acylglycerol 3-phosphate (rxn11352)
- Glycerol-3-phosphate + 0.1825 Myristoyl-ACP + 0.5883 hexadecanoyl-acp + 0.8718 Octadecenoyl-ACP + 0.0231 Stearoyl-[acyl-carrier protein] + 0.0121 tetradecenoyl-[acyl-carrier protein] + 0.0539 hexadecenoyl-[acyl-carrier protein] + 0.2682 11,12-methylene-octadecanoyl-[acyl-carrier protein] <=> 1,2-diacyl-sn-glycerol 3-phosphate + 2 ACP (rxn11353)
- Glycerol-3-phosphate + 0.25 Octadecenoyl-ACP + 0.38 Hexadecenoyl-ACP + 0.02 Octadecanoyl-ACP + 0.13 Palmitoyl-ACP + 0.13 Iso-C17:0 ACP + 0.07 Iso-C13:0 ACP + 0.12 Iso-C14:0 ACP + 0.33 iso-C15:0 ACP + 0.15 Iso-C16:0 ACP + 0.03 heptadecanoyl-ACP (n-C17:0ACP) + 0.25 heptadecenoyl ACP (C17:1ACP) + 0.02 pentadecanoyl-ACP (n-C15:0ACP) + 0.12 pentadecenoyl-ACP (C15:1ACP) <=> 1,2-diacyl-sn-glycerol 3-phosphate + 2 ACP (rxn13736)